Pathway figure: Functional verification of AtyC and AtyD using 6 as substrate
Paper: Epoxide Stereochemistry
Controls Regioselective Ketoreduction
in Epoxyquinoid Biosynthesis. Szu-Yu Wang, et al. J Am Chem Soc. 2025 Jul 29;147(32). PMC12356543, F6

Caption: (A) Functional verification of AtyC and AtyD using 6 as substrate. The reactions highlighted in green are the main biosynthetic pathway of 2 verified by the kinetic analyses. LC-DAD-MS analyses (λ = 257 nm) of in vitro reactions: (B) AtyC with NADPH and substrates 6–8; (C) AtyD with NADPH and substrates 6–8; (D) synthetic standards 1, 7, 8, and 12 (1 and 12 are the enantiomer of 2 and 9, respectively); and (E) combined incubation of AtyC and AtyD with NADPH and 6
